Phosphatidylinositol-4,5-bisphosphate 3-kinase catalytic subunit delta isoform (gene PIK3CD, UniProt O00329, HMDBP01143, locus 1p36.2); also called PI3-kinase subunit delta, PI3K-delta, Phosphatidylinositol-4,5-bisphosphate 3-kinase 110 kDa catalytic subunit delta, PtdIns-3-kinase subunit delta, PtdIns-3-kinase subunit p110-delta

Organism: Homo sapiens
Type: enzyme
EC: 2.7.1.137, 2.7.1.153
General function: Involved in binding
Specific function: ATP + 1-phosphatidyl-1D-myo-inositol 4,5- bisphosphate = ADP + 1-phosphatidyl-1D-myo-inositol 3,4,5- trisphosphate
Domains: PI3_PI4_kinase (PF00454), PI3K_C2 (PF00792), PI3K_rbd (PF00794), PI3Ka (PF00613), PI3K_p85B (PF02192)

Pathways:
Joubert syndrome (SMP00582); Phosphatidylinositol Phosphate Metabolism (SMP00463)

Associated metabolites:
Phosphatidylinositol-3,4,5-trisphosphate; PI(16:0/16:0); PI(16:0/16:1(9Z)); PI(16:0/16:2(9Z,12Z)); PI(16:0/18:0); PI(16:0/18:1(11Z)); PI(16:0/18:1(9Z)); PI(16:0/18:2(9Z,12Z)); PI(16:0/20:0); PI(16:0/20:2(11Z,14Z)); PI(16:0/20:3(5Z,8Z,11Z)); PI(16:0/20:3(8Z,11Z,14Z)); PI(16:0/20:4(5Z,8Z,11Z,14Z)); PI(16:0/20:4(8Z,11Z,14Z,17Z)); PI(16:0/22:2(13Z,16Z)); PI(16:0/22:3(10Z,13Z,16Z)); PI(16:0/22:4(10Z,13Z,16Z,19Z)); PI(16:0/22:4(7Z,10Z,13Z,16Z)); PI(16:0/22:5(4Z,7Z,10Z,13Z,16Z)); PI(16:0/22:5(7Z,10Z,13Z,16Z,19Z)); PI(16:1(9Z)/16:0); PI(16:1(9Z)/16:1(9Z)); PI(16:1(9Z)/18:0); PI(16:1(9Z)/18:1(11Z)); PI(16:1(9Z)/18:1(9Z)); PI(16:2(9Z,12Z)/16:0); PI(16:2(9Z,12Z)/18:0); PI(16:2(9Z,12Z)/22:3(10Z,13Z,16Z)); PI(18:0/16:0); PI(18:0/16:1(9Z)); PI(18:0/16:2(9Z,12Z)); PI(18:0/18:0); PI(18:0/18:2(9Z,12Z)); PI(18:0/18:3(6Z,9Z,12Z)); PI(18:0/18:3(9Z,12Z,15Z)); PI(18:0/20:2(11Z,14Z)); PI(18:0/20:3(5Z,8Z,11Z)); PI(18:0/20:3(8Z,11Z,14Z)); PI(18:0/20:4(5Z,8Z,11Z,14Z)); PI(18:0/20:4(8Z,11Z,14Z,17Z)); PI(18:0/22:4(10Z,13Z,16Z,19Z)); PI(18:0/22:4(7Z,10Z,13Z,16Z)); PI(18:0/22:5(4Z,7Z,10Z,13Z,16Z)); PI(18:0/22:5(7Z,10Z,13Z,16Z,19Z)); PI(18:0/22:6(4Z,7Z,10Z,13Z,16Z,19Z)); PI(18:1(11Z)/16:0); PI(18:1(11Z)/16:1(9Z)); PI(18:1(11Z)/18:1(11Z)); PI(18:1(11Z)/18:1(9Z)); PI(18:1(11Z)/18:2(9Z,12Z)); PI(18:1(11Z)/18:3(6Z,9Z,12Z)); PI(18:1(11Z)/18:3(9Z,12Z,15Z)); PI(18:1(11Z)/20:1(11Z)); PI(18:1(11Z)/20:3(5Z,8Z,11Z)); PI(18:1(11Z)/20:3(8Z,11Z,14Z)); PI(18:1(11Z)/20:4(5Z,8Z,11Z,14Z)); PI(18:1(11Z)/20:4(8Z,11Z,14Z,17Z)); PI(18:1(9Z)/16:0); PI(18:1(9Z)/16:1(9Z)); PI(18:1(9Z)/18:1(11Z)); PI(18:1(9Z)/18:1(9Z)); PI(18:1(9Z)/18:2(9Z,12Z)); PI(18:1(9Z)/18:3(6Z,9Z,12Z)); PI(18:1(9Z)/18:3(9Z,12Z,15Z)); PI(18:1(9Z)/20:1(11Z)); PI(18:1(9Z)/20:3(5Z,8Z,11Z)); PI(18:1(9Z)/20:3(8Z,11Z,14Z)); PI(18:1(9Z)/20:4(5Z,8Z,11Z,14Z)); PI(18:1(9Z)/20:4(8Z,11Z,14Z,17Z)); PI(18:2(9Z,12Z)/16:0); PI(18:2(9Z,12Z)/18:0); PI(18:2(9Z,12Z)/18:1(11Z)); PI(18:2(9Z,12Z)/18:1(9Z)); PI(18:2(9Z,12Z)/18:2(9Z,12Z)); PI(18:2(9Z,12Z)/20:0); PI(18:2(9Z,12Z)/20:1(11Z)); PI(18:2(9Z,12Z)/20:2(11Z,14Z)); PI(18:2(9Z,12Z)/20:3(5Z,8Z,11Z)); PI(18:2(9Z,12Z)/20:3(8Z,11Z,14Z)); PI(18:2(9Z,12Z)/22:2(13Z,16Z)); PI(18:2(9Z,12Z)/22:3(10Z,13Z,16Z)); PI(18:3(6Z,9Z,12Z)/18:0); PI(18:3(6Z,9Z,12Z)/18:1(11Z)); PI(18:3(6Z,9Z,12Z)/18:1(9Z)); PI(18:3(6Z,9Z,12Z)/22:3(10Z,13Z,16Z)); PI(18:3(9Z,12Z,15Z)/18:0); PI(18:3(9Z,12Z,15Z)/18:1(11Z)); PI(18:3(9Z,12Z,15Z)/18:1(9Z)); PI(18:3(9Z,12Z,15Z)/22:3(10Z,13Z,16Z)); PI(20:0/16:0); PI(20:0/18:2(9Z,12Z)); PI(20:0/20:3(8Z,11Z,14Z)); PI(20:0/20:4(5Z,8Z,11Z,14Z)); PI(20:1(11Z)/18:1(11Z)); PI(20:1(11Z)/18:1(9Z)); PI(20:1(11Z)/18:2(9Z,12Z)); PI(20:1(11Z)/20:4(5Z,8Z,11Z,14Z)); PI(20:1(11Z)/20:4(8Z,11Z,14Z,17Z)); PI(20:2(11Z,14Z)/16:0); PI(20:2(11Z,14Z)/18:0); PI(20:2(11Z,14Z)/18:2(9Z,12Z)); PI(20:2(11Z,14Z)/20:2(11Z,14Z)); PI(20:3(5Z,8Z,11Z)/16:0); PI(20:3(5Z,8Z,11Z)/18:0); PI(20:3(5Z,8Z,11Z)/18:1(11Z)); PI(20:3(5Z,8Z,11Z)/18:1(9Z)); PI(20:3(5Z,8Z,11Z)/18:2(9Z,12Z)); PI(20:3(5Z,8Z,11Z)/20:3(5Z,8Z,11Z)); PI(20:3(5Z,8Z,11Z)/20:3(8Z,11Z,14Z)); PI(20:3(8Z,11Z,14Z)/16:0); PI(20:3(8Z,11Z,14Z)/18:0); PI(20:3(8Z,11Z,14Z)/18:1(11Z)); PI(20:3(8Z,11Z,14Z)/18:1(9Z)); PI(20:3(8Z,11Z,14Z)/18:2(9Z,12Z)); PI(20:3(8Z,11Z,14Z)/20:3(5Z,8Z,11Z)); PI(20:3(8Z,11Z,14Z)/20:3(8Z,11Z,14Z)); PI(20:4(5Z,8Z,11Z,14Z)/16:0); PI(20:4(5Z,8Z,11Z,14Z)/18:0); PI(20:4(5Z,8Z,11Z,14Z)/18:1(11Z)); PI(20:4(5Z,8Z,11Z,14Z)/18:1(9Z)); PI(20:4(5Z,8Z,11Z,14Z)/20:0); PI(20:4(5Z,8Z,11Z,14Z)/20:1(11Z)); PI(20:4(8Z,11Z,14Z,17Z)/16:0); PI(20:4(8Z,11Z,14Z,17Z)/18:0); PI(20:4(8Z,11Z,14Z,17Z)/18:1(11Z)); PI(20:4(8Z,11Z,14Z,17Z)/18:1(9Z)); PI(20:4(8Z,11Z,14Z,17Z)/20:0); PI(20:4(8Z,11Z,14Z,17Z)/20:1(11Z)); PI(22:2(13Z,16Z)/16:0); PI(22:2(13Z,16Z)/18:2(9Z,12Z)); PI(22:3(10Z,13Z,16Z)/16:0); PI(22:3(10Z,13Z,16Z)/16:2(9Z,12Z)); PI(22:3(10Z,13Z,16Z)/18:2(9Z,12Z)); PI(22:3(10Z,13Z,16Z)/18:3(6Z,9Z,12Z)); PI(22:3(10Z,13Z,16Z)/18:3(9Z,12Z,15Z)); PI(22:4(10Z,13Z,16Z,19Z)/16:0); PI(22:4(10Z,13Z,16Z,19Z)/18:0); PI(22:4(7Z,10Z,13Z,16Z)/16:0); PI(22:4(7Z,10Z,13Z,16Z)/18:0); PI(22:5(4Z,7Z,10Z,13Z,16Z)/16:0); PI(22:5(4Z,7Z,10Z,13Z,16Z)/18:0); PI(22:5(7Z,10Z,13Z,16Z,19Z)/16:0); PI(22:5(7Z,10Z,13Z,16Z,19Z)/18:0); PI(22:6(4Z,7Z,10Z,13Z,16Z,19Z)/18:0); PIP(16:0/22:4(10Z,13Z,16Z,19Z)); PIP(16:0/18:0); PIP(16:0/18:1(11Z)); PIP[3'](16:0/18:1(9Z)); PIP(16:0/18:2(9Z,12Z)); PIP(16:0/20:1(11Z)); PIP(16:0/20:2(11Z,14Z)); PIP(16:0/20:3(5Z,8Z,11Z)); PIP(16:0/20:3(8Z,11Z,14Z)); PIP(16:0/20:4(5Z,8Z,11Z,14Z)); PIP(16:0/20:4(8Z,11Z,14Z,17Z)); PIP(16:0/22:2(13Z,16Z)); PIP(16:0/22:4(7Z,10Z,13Z,16Z)); PIP(16:0/22:5(4Z,7Z,10Z,13Z,16Z)); PIP(16:0/22:5(7Z,10Z,13Z,16Z,19Z)); PIP(16:1(9Z)/16:1(9Z)); PIP(16:1(9Z)/18:0); PIP(16:1(9Z)/18:1(11Z)); PIP(16:1(9Z)/18:1(9Z)); PIP(16:2(9Z,12Z)/16:0); PIP(16:2(9Z,12Z)/18:0); PIP(16:2(9Z,12Z)/22:3(10Z,13Z,16Z)); PIP(18:0/16:0); PIP(18:0/16:1(9Z)); PIP(18:0/16:2(9Z,12Z)); PIP(18:0/18:1(11Z)); PIP(18:0/18:1(9Z)); PIP(18:0/18:2(9Z,12Z)); PIP(18:0/18:3(6Z,9Z,12Z)); PIP(18:0/18:3(9Z,12Z,15Z)); PIP(18:0/20:3(5Z,8Z,11Z)); PIP(18:0/20:3(8Z,11Z,14Z)); PIP(18:0/20:4(5Z,8Z,11Z,14Z)); PIP(18:0/20:4(8Z,11Z,14Z,17Z)); PIP(18:1(11Z)/16:0); PIP(18:1(11Z)/16:1(9Z)); PIP(18:1(11Z)/18:0); PIP(18:1(11Z)/18:1(11Z)); PIP(18:1(11Z)/18:1(9Z)); PIP(18:1(11Z)/18:2(9Z,12Z)); PIP(18:1(11Z)/18:3(6Z,9Z,12Z)); PIP(18:1(11Z)/20:3(5Z,8Z,11Z)); PIP(18:1(11Z)/20:3(8Z,11Z,14Z)); PIP(18:1(11Z)/20:4(5Z,8Z,11Z,14Z)); PIP(18:1(11Z)/20:4(8Z,11Z,14Z,17Z)); PIP(18:1(15Z)/20:1(11Z)); PIP(18:1(9Z)/16:0); PIP(18:1(9Z)/16:1(9Z)); PIP(18:1(9Z)/18:0); PIP(18:1(9Z)/18:1(11Z)); PIP(18:1(9Z)/18:1(9Z)); PIP(18:1(9Z)/18:2(9Z,12Z)); PIP(18:1(9Z)/20:1(11Z)); PIP(18:1(9Z)/20:3(5Z,8Z,11Z)); PIP(18:1(9Z)/20:3(8Z,11Z,14Z)); PIP(18:1(9Z)/20:4(5Z,8Z,11Z,14Z)); PIP(18:1(9Z)/20:4(8Z,11Z,14Z,17Z)); PIP(18:1(9Z)/18:3(6Z,9Z,12Z)); PIP(18:2(9Z,12Z)/16:0); PIP(18:2(9Z,12Z)/18:0); PIP(18:2(9Z,12Z)/18:1(11Z)); PIP(18:2(9Z,12Z)/18:1(9Z)); PIP(18:2(9Z,12Z)/18:2(9Z,12Z)); PIP(18:2(9Z,12Z)/20:0); PIP(18:2(9Z,12Z)/20:1(11Z)); PIP(18:2(9Z,12Z)/20:2(11Z,14Z)); PIP(18:2(9Z,12Z)/20:3(5Z,8Z,11Z)); PIP(18:2(9Z,12Z)/20:3(8Z,11Z,14Z)); PIP(18:3(6Z,9Z,12Z)/18:0); PIP(18:3(6Z,9Z,12Z)/18:1(11Z)); PIP(18:3(6Z,9Z,12Z)/18:1(9Z)); PIP(18:3(9Z,12Z,15Z)/18:0); PIP(20:0/18:2(9Z,12Z)); PIP(20:1(11Z)/16:0); PIP(20:1(11Z)/18:1(11Z)); PIP(20:1(11Z)/18:1(9Z)); PIP(20:1(11Z)/18:2(9Z,12Z)); PIP(20:2(11Z,14Z)/18:0); PIP(20:2(11Z,14Z)/16:0); PIP(20:2(11Z,14Z)/18:2(9Z,12Z)); PIP(20:3(5Z,8Z,11Z)/16:0); PIP(20:3(5Z,8Z,11Z)/18:0); PIP(20:3(5Z,8Z,11Z)/18:1(11Z)); PIP(20:3(5Z,8Z,11Z)/18:1(9Z)); PIP(20:3(5Z,8Z,11Z)/18:2(9Z,12Z)); PIP(20:3(8Z,11Z,14Z)/16:0); PIP(20:3(8Z,11Z,14Z)/18:0); PIP(20:3(8Z,11Z,14Z)/18:1(11Z)); PIP(20:3(8Z,11Z,14Z)/18:1(9Z)); PIP(20:3(8Z,11Z,14Z)/18:2(9Z,12Z)); PIP(20:4(5Z,8Z,11Z,14Z)/16:0); PIP(20:4(5Z,8Z,11Z,14Z)/18:0); PIP(20:4(5Z,8Z,11Z,14Z)/18:1(11Z)); PIP(20:4(5Z,8Z,11Z,14Z)/18:1(9Z)); PIP(20:4(8Z,11Z,14Z,17Z)/16:0); PIP(20:4(8Z,11Z,14Z,17Z)/18:0); PIP(20:4(8Z,11Z,14Z,17Z)/18:1(11Z)); PIP(20:4(8Z,11Z,14Z,17Z)/18:1(9Z)); PIP(22:2(13Z,16Z)/16:0); PIP(22:3(10Z,13Z,16Z)/16:2(9Z,12Z)); PIP(22:4(10Z,13Z,16Z,19Z)/16:0); PIP(22:4(7Z,10Z,13Z,16Z)/16:0); PIP(22:5(4Z,7Z,10Z,13Z,16Z)/16:0); PIP(22:5(7Z,10Z,13Z,16Z,19Z)/16:0); PIP2(16:0/16:0); PIP2(16:0/16:1(9Z)); PIP2(16:0/16:2(9Z,12Z)); PIP2(16:0/18:0); PIP2(16:0/18:1(11Z)); PIP2(16:0/18:1(9Z)); PIP2(16:0/18:2(9Z,12Z)); PIP2(16:0/20:1(11Z)); PIP2(16:0/20:2(11Z,14Z)); PIP2(16:0/20:3(5Z,8Z,11Z)); PIP2(16:0/20:3(8Z,11Z,14Z)); PIP2(16:0/20:4(5Z,8Z,11Z,14Z)); PIP2(16:0/20:4(8Z,11Z,14Z,17Z)); PIP2(16:0/22:2(13Z,16Z)); PIP2(16:0/22:3(10Z,13Z,16Z)); PIP2(16:0/22:4(10Z,13Z,16Z,19Z)); PIP2(16:0/22:4(7Z,10Z,13Z,16Z)); PIP2(16:0/22:5(4Z,7Z,10Z,13Z,16Z)); PIP2(16:0/22:5(7Z,10Z,13Z,16Z,19Z)); PIP2(16:1(9Z)/16:0); PIP2(16:1(9Z)/16:1(9Z)); PIP2(16:1(9Z)/18:0); PIP2(16:1(9Z)/18:1(11Z)); PIP2(16:1(9Z)/18:1(9Z)); PIP2(16:2(9Z,12Z)/16:0); PIP2(16:2(9Z,12Z)/18:0); PIP2(16:2(9Z,12Z)/22:3(10Z,13Z,16Z)); PIP2(18:0/16:0); PIP2(18:0/16:1(9Z)); PIP2(18:0/16:2(9Z,12Z)); PIP2(18:0/18:1(11Z)); PIP2(18:0/18:1(9Z)); PIP2(18:0/18:2(9Z,12Z)); PIP2(18:0/18:3(6Z,9Z,12Z)); PIP2(18:0/18:3(9Z,12Z,15Z)); PIP2(18:0/20:2(11Z,14Z)); PIP2(18:0/20:3(5Z,8Z,11Z)); PIP2(18:0/20:3(8Z,11Z,14Z)); PIP2(18:0/20:4(5Z,8Z,11Z,14Z)); PIP2(18:0/20:4(8Z,11Z,14Z,17Z)); PIP2(18:1(11Z)/16:0); PIP2(18:1(11Z)/16:1(9Z)); PIP2(18:1(11Z)/18:0); PIP2(18:1(11Z)/18:1(11Z)); PIP2(18:1(11Z)/18:1(9Z)); PIP2(18:1(11Z)/18:2(9Z,12Z)); PIP2(18:1(11Z)/18:3(6Z,9Z,12Z)); PIP2(18:1(11Z)/18:3(9Z,12Z,15Z)); PIP2(18:1(11Z)/20:1(11Z)); PIP2(18:1(11Z)/20:3(5Z,8Z,11Z)); PIP2(18:1(11Z)/20:3(8Z,11Z,14Z)); PIP2(18:1(11Z)/20:4(5Z,8Z,11Z,14Z)); PIP2(18:1(11Z)/20:4(8Z,11Z,14Z,17Z)); PIP2(18:1(9Z)/16:0); PIP2(18:1(9Z)/16:1(9Z)); PIP2(18:1(9Z)/18:0); PIP2(18:1(9Z)/18:1(11Z)); PIP2(18:1(9Z)/18:1(9Z)); PIP2(18:1(9Z)/18:2(9Z,12Z)); PIP2(18:1(9Z)/18:3(6Z,9Z,12Z)); PIP2(18:1(9Z)/18:3(9Z,12Z,15Z)); PIP2(18:1(9Z)/20:1(11Z)); PIP2(18:1(9Z)/20:3(5Z,8Z,11Z)); PIP2(18:1(9Z)/20:3(8Z,11Z,14Z)); PIP2(18:1(9Z)/20:4(5Z,8Z,11Z,14Z)); PIP2(18:1(9Z)/20:4(8Z,11Z,14Z,17Z)); PIP2(18:2(9Z,12Z)/16:0); PIP2(18:2(9Z,12Z)/18:0); PIP2(18:2(9Z,12Z)/18:1(11Z)); PIP2(18:2(9Z,12Z)/18:1(9Z)); PIP2(18:2(9Z,12Z)/18:2(9Z,12Z)); PIP2(18:2(9Z,12Z)/20:0); PIP2(18:2(9Z,12Z)/20:1(11Z)); PIP2(18:2(9Z,12Z)/20:2(11Z,14Z)); PIP2(18:2(9Z,12Z)/20:3(5Z,8Z,11Z)); PIP2(18:2(9Z,12Z)/20:3(8Z,11Z,14Z)); PIP2(18:3(6Z,9Z,12Z)/18:0); PIP2(18:3(6Z,9Z,12Z)/18:1(11Z)); PIP2(18:3(6Z,9Z,12Z)/18:1(9Z)); PIP2(18:3(9Z,12Z,15Z)/18:0); PIP2(18:3(9Z,12Z,15Z)/18:1(11Z)); PIP2(18:3(9Z,12Z,15Z)/18:1(9Z)); PIP2(20:0/18:2(9Z,12Z)); PIP2(20:1(11Z)/16:0); PIP2(20:1(11Z)/18:1(11Z)); PIP2(20:1(11Z)/18:1(9Z)); PIP2(20:1(11Z)/18:2(9Z,12Z)); PIP2(20:2(11Z,14Z)/16:0); PIP2(20:2(11Z,14Z)/18:0); PIP2(20:2(11Z,14Z)/18:2(9Z,12Z)); PIP2(20:3(5Z,8Z,11Z)/16:0); PIP2(20:3(5Z,8Z,11Z)/18:0); PIP2(20:3(5Z,8Z,11Z)/18:1(11Z)); PIP2(20:3(5Z,8Z,11Z)/18:1(9Z)); PIP2(20:3(5Z,8Z,11Z)/18:2(9Z,12Z)); PIP2(20:3(8Z,11Z,14Z)/16:0); PIP2(20:3(8Z,11Z,14Z)/18:0); PIP2(20:3(8Z,11Z,14Z)/18:1(11Z)); PIP2(20:3(8Z,11Z,14Z)/18:1(9Z)); PIP2(20:3(8Z,11Z,14Z)/18:2(9Z,12Z)); PIP2(20:4(5Z,8Z,11Z,14Z)/16:0); PIP2(20:4(5Z,8Z,11Z,14Z)/18:0); PIP2(20:4(5Z,8Z,11Z,14Z)/18:1(11Z)); PIP2(20:4(5Z,8Z,11Z,14Z)/18:1(9Z)); PIP2(20:4(8Z,11Z,14Z,17Z)/16:0); PIP2(20:4(8Z,11Z,14Z,17Z)/18:0); PIP2(20:4(8Z,11Z,14Z,17Z)/18:1(11Z)); PIP2(20:4(8Z,11Z,14Z,17Z)/18:1(9Z)); PIP2(22:2(13Z,16Z)/16:0); PIP2(22:3(10Z,13Z,16Z)/16:0); PIP2(22:3(10Z,13Z,16Z)/16:2(9Z,12Z)); PIP2(22:4(10Z,13Z,16Z,19Z)/16:0); PIP2(22:4(7Z,10Z,13Z,16Z)/16:0); PIP2(22:5(4Z,7Z,10Z,13Z,16Z)/16:0); PIP2(22:5(7Z,10Z,13Z,16Z,19Z)/16:0); PIP3(16:0/16:0); PIP3(16:0/16:1(9Z)); PIP3(16:0/18:1(11Z)); PIP3(16:0/18:1(9Z)); PIP3(18:0/16:1(9Z)); PIP3(18:0/18:1(11Z)); PIP3(18:0/18:1(9Z)); PIP3(18:1(11Z)/18:1(11Z)); PIP3(18:1(11Z)/18:1(9Z)); PIP3(18:1(11Z)/20:3(5Z,8Z,11Z)); PIP3(18:1(11Z)/20:3(8Z,11Z,14Z)); PIP3(18:1(9Z)/18:1(11Z)); PIP3(18:1(9Z)/18:1(9Z)); PIP3(18:1(9Z)/20:3(5Z,8Z,11Z)); PIP3(18:1(9Z)/20:3(8Z,11Z,14Z)); PIP3(18:2(9Z,12Z)/20:1(11Z)); Adenosine triphosphate; ADP; Phosphatidylinositol 3,4,5-trisphosphate

Gene Ontology:
Component: protein complex; macromolecular complex; phosphoinositide 3-kinase complex
Function: phosphatidylinositol-4,5-bisphosphate 3-kinase activity; inositol or phosphatidylinositol kinase activity; 1-phosphatidylinositol-3-kinase activity; phosphoinositide 3-kinase activity; lipid kinase activity; phosphotransferase activity, alcohol group as acceptor; kinase activity; transferase activity, transferring phosphorus-containing groups; transferase activity; binding; catalytic activity
Process: phosphoinositide metabolic process; metabolic process; biological regulation; regulation of biological process; regulation of cellular process; phosphoinositide phosphorylation; glycerophospholipid metabolic process; phosphoinositide-mediated signaling; second-messenger-mediated signaling; signal transduction; organophosphate metabolic process; phospholipid metabolic process; intracellular signal transduction

References:
PMID 15489334, PMID 16710414, PMID 19369195, PMID 18083107, PMID 9113989, PMID 9235916, PMID 10064595